Valine, Leucine, and Isoleucine Metabolism in Escherichia coli BW2952
Subsystem of iBWG_1329, a genome-scale metabolic model of Escherichia coli BW2952. It holds 16 reactions and 15 genes.

- (R)-2,3-Dihydroxy-3-methylbutanoate → 3-Methyl-2-oxobutanoate + H2O in the cytosol. Dihydroxy-acid dehydratase (2,3-dihydroxy-3-methylbutanoate) (EC 4.2.1.9), encoded by BWG_RS19065.
- 3-Methyl-2-oxobutanoate + Acetyl-CoA + H2O → 3-Carboxy-3-hydroxy-4-methylpentanoate + CoA + H+ in the cytosol. 2-isopropylmalate synthase (EC 2.3.3.13), encoded by BWG_RS00380.
- 2-Isopropylmaleate + H2O ⇌ 3-Carboxy-3-hydroxy-4-methylpentanoate in the cytosol. 2-isopropylmalate hydratase (EC 4.2.1.33), encoded by BWG_RS00365 and BWG_RS00370.
- 3-Methyl-2-oxobutanoate + L-Alanine ⇌ Pyruvate + L-Valine in the cytosol. Valine-pyruvate aminotransferase (EC 2.6.1.66), encoded by BWG_RS18005.
- 2-Oxobutanoate + H+ + Pyruvate → (S)-2-Aceto-2-hydroxybutanoate + CO2 in the cytosol. 2-aceto-2-hydroxybutanoate synthase (EC 2.2.1.6), encoded by (BWG_RS18530 and BWG_RS18535) or (BWG_RS00395 and BWG_RS00400).
- (S)-2-Aceto-2-hydroxybutanoate + H+ + NADPH ⇌ (R)-2,3-Dihydroxy-3-methylpentanoate + NADP+ in the cytosol. Ketol-acid reductoisomerase (2-Acetolactate) (EC 1.1.1.86), encoded by BWG_RS19080.
- (R)-2,3-Dihydroxy-3-methylpentanoate → (S)-3-Methyl-2-oxopentanoate + H2O in the cytosol. Dihydroxy-acid dehydratase (2,3-dihydroxy-3-methylpentanoate) (EC 4.2.1.9), encoded by BWG_RS19065.
- 2-Oxoglutarate + L-Isoleucine ⇌ (S)-3-Methyl-2-oxopentanoate + L-Glutamate in the cytosol. Isoleucine transaminase (EC 2.6.1.42), encoded by BWG_RS19060.
- 4-Methyl-2-oxopentanoate + L-Glutamate → 2-Oxoglutarate + L-Leucine in the cytosol. Leucine transaminase (irreversible) (EC 2.6.1.42, 2.6.1.6, 2.6.1.67), encoded by BWG_RS19060 or BWG_RS20880.
- 2-Oxoglutarate + L-Valine ⇌ 3-Methyl-2-oxobutanoate + L-Glutamate in the cytosol. Valine transaminase (EC 2.6.1.42, 2.6.1.6), encoded by BWG_RS19060.
- H+ + 2 Pyruvate → (S)-2-Acetolactate + CO2 in the cytosol. Acetolactate synthase (EC 2.2.1.6), encoded by (BWG_RS18530 and BWG_RS18535) or (BWG_RS00395 and BWG_RS00400).
- (R)-2,3-Dihydroxy-3-methylbutanoate + NADP+ ⇌ (S)-2-Acetolactate + H+ + NADPH in the cytosol. Ketol-acid reductoisomerase (2,3-dihydroxy-3-methylbutanoate) (EC 1.1.1.86, 1.1.1.383), encoded by BWG_RS19080.
- 3-Carboxy-2-hydroxy-4-methylpentanoate + NAD+ → 3-Carboxy-4-methyl-2-oxopentanoate + H+ + NADH in the cytosol. 3-isopropylmalate dehydrogenase (EC 1.1.1.85), encoded by BWG_RS00375.
- 3-Carboxy-4-methyl-2-oxopentanoate + H+ → 4-Methyl-2-oxopentanoate + CO2 in the cytosol. 2-Oxo-4-methyl-3-carboxypentanoate decarboxylation (EC 1.1.1.85), spontaneous (no gene).
- 3-Carboxy-2-hydroxy-4-methylpentanoate ⇌ 2-Isopropylmaleate + H2O in the cytosol. 3-isopropylmalate dehydratase (EC 4.2.1.33), encoded by BWG_RS00365 and BWG_RS00370.
- L-Threonine → 2-Oxobutanoate + Ammonium in the cytosol. L-threonine deaminase (EC 4.3.1.19), encoded by BWG_RS15630 or BWG_RS19070.

Genes: BWG_RS18530, BWG_RS18535, BWG_RS00395, BWG_RS00400, BWG_RS19065, BWG_RS19060, BWG_RS00375, BWG_RS00365, BWG_RS00370, BWG_RS00380, BWG_RS19080, BWG_RS20880, BWG_RS15630, BWG_RS19070, BWG_RS18005